naphtho(1,2-b)furan-4,5-dione
Homo sapiens, Comparative Toxicogenomics Database, MeSH C073873

Naphtho(1,2-b)furan-4,5-dione results in decreased expression of protein:
- BCL2, BCL2L1, BIRC5, CDK2 (PMID 19747539)
- MCL1 (PMID 20197088)

Naphtho(1,2-b)furan-4,5-dione results in decreased phosphorylation of protein:
- AKT1, JAK2, SRC, STAT3 (PMID 20197088)

Naphtho(1,2-b)furan-4,5-dione results in increased expression of protein:
- BAD (PMID 19747539)
- BAX (PMID 20197088)

Naphtho(1,2-b)furan-4,5-dione results in increased activity of protein:
- CASP3, CASP9 (PMID 19747539)

Interactions in context:
- 2-(2-amino-3-methoxyphenyl)-4H-1-benzopyran-4-one inhibits the reaction [naphtho(1,2-b)furan-4,5-dione results in increased expression of BAD protein] (PMID 19747539)
- pyrazolanthrone inhibits the reaction [naphtho(1,2-b)furan-4,5-dione results in increased expression of BAD protein] (PMID 19747539)
- 2-(2-amino-3-methoxyphenyl)-4H-1-benzopyran-4-one inhibits the reaction [naphtho(1,2-b)furan-4,5-dione results in decreased expression of BCL2 protein] (PMID 19747539)
- pyrazolanthrone inhibits the reaction [naphtho(1,2-b)furan-4,5-dione results in decreased expression of BCL2 protein] (PMID 19747539)
- 2-(2-amino-3-methoxyphenyl)-4H-1-benzopyran-4-one inhibits the reaction [naphtho(1,2-b)furan-4,5-dione results in decreased expression of BCL2L1 protein] (PMID 19747539)
- pyrazolanthrone inhibits the reaction [naphtho(1,2-b)furan-4,5-dione results in decreased expression of BCL2L1 protein] (PMID 19747539)
- 2-(2-amino-3-methoxyphenyl)-4H-1-benzopyran-4-one inhibits the reaction [naphtho(1,2-b)furan-4,5-dione results in decreased expression of BIRC5 protein] (PMID 19747539)
- pyrazolanthrone inhibits the reaction [naphtho(1,2-b)furan-4,5-dione results in decreased expression of BIRC5 protein] (PMID 19747539)
- 2-(2-amino-3-methoxyphenyl)-4H-1-benzopyran-4-one inhibits the reaction [naphtho(1,2-b)furan-4,5-dione results in decreased expression of CDK2 protein] (PMID 19747539)
- pyrazolanthrone inhibits the reaction [naphtho(1,2-b)furan-4,5-dione results in decreased expression of CDK2 protein] (PMID 19747539)
